MNXR112125: tryptamine,NADPH:oxygen oxidoreductase (N-hydroxylating)

Reaction: N-Hydroxyl-tryptamine (MNXM5843) + NADP(+) (MNXM5) + H2O (WATER) = O2 (MNXM735438) + NADPH (MNXM738702) + tryptamine (MNXM806)
Mass and charge balanced.
EC numbers: 1.14.13; 1.14.13.-

The same reaction in each source database:
- KEGG R08604 (tryptamine,NADPH:oxygen oxidoreductase (N-hydroxylating)): Tryptamine + Oxygen + NADPH <=> N-Hydroxyl-tryptamine + H2O + NADP+
- MetaCyc RXN-1405: tryptamine + dioxygen + NADPH => N-hydroxyl-tryptamine + H2O + NADP+
- ModelSEED rxn14082 (tryptamine,NADPH:oxygen oxidoreductase (N-hydroxylating); R08604): NADPH + O2 + Tryptamine = H2O + NADP + N-Hydroxyl-tryptamine
- ModelSEED rxn30789 (RXN-1405; reac_659; tryptamine,NADPH:oxygen oxidoreductase (N-hydroxylating)): NADPH + O2 + Tryptamine = H2O + NADP + N-Hydroxyl-tryptamine
- ModelSEED rxn31860 (tryptamine,NADPH:oxygen oxidoreductase (N-hydroxylating); rxn1083_m): NADPH + O2 + Tryptamine = H2O + NADP + N-Hydroxyl-tryptamine
- ModelSEED rxn31864 (tryptamine,NADPH:oxygen oxidoreductase (N-hydroxylating); rxn1083_r): NADPH + O2 + Tryptamine = H2O + NADP + N-Hydroxyl-tryptamine
